2,4-Diaminopentanoate (cpd02448) in ModelSEED biochemistry

formula C5H13N2O2, charge 1, mass 133.0; SMILES C[C@H]([NH3+])C[C@@H]([NH3+])C(=O)[O-]; InChIKey PCEJMSIIDXUDSN-IUYQGCFVSA-O

Synonyms: (2R,4S)-2, 4-diaminopentanoate; (2R,4S)-2,4-Diaminopentanoate; (2R,4S)-2,4-diaminopentanoate; (2R,4S)-2,4-diazaniumylpentanoate; D-threo-2,4-Diaminopentanoate

KEGG C03943; MetaCyc 24DINH2-PENTANOATE; ChEBI 58697

Formed in:
- D-Ornithine <=> 2,4-Diaminopentanoate (rxn01780, EC 5.4.3.5)
Consumed in:
- H2O + NAD + 2,4-Diaminopentanoate <=> NADH + NH3 + H+ + 2-Amino-4-oxopentanoate (rxn02930, EC 1.4.1.12)
- H2O + NADP + 2,4-Diaminopentanoate <=> NADPH + NH3 + H+ + 2-Amino-4-oxopentanoate (rxn02931, EC 1.4.1.12)
- H2O + 2,4-Diaminopentanoate + NAD-P-OR-NOP <=> NH3 + H+ + 2-amino-4-ketopentanoate + NADH-P-OR-NOP (rxn17740, EC 1.4.1.12)
- H2O + 2,4-Diaminopentanoate + NAD(P) <=> NH3 + H+ + 2-amino-4-ketopentanoate + NAD(P)H (rxn27496, EC 1.4.1.12)
- H2O + NADP + 2,4-Diaminopentanoate <=> NADPH + NH3 + H+ + 2-amino-4-ketopentanoate (rxn35674, EC 1.4.1.12)
- H2O + NAD + 2,4-Diaminopentanoate <=> NADH + NH3 + H+ + 2-amino-4-ketopentanoate (rxn35675, EC 1.4.1.12, 1.4.1.26)